RMD1 (SGD:S000002159)
Organism: Saccharomyces cerevisiae S288C
Type: Gene Ontology causal activity model

Annotated activities:
- RMD1 has no recorded biological process [no data found: GO_REF:0000015]
- RMD1 has no recorded molecular function [no data found: GO_REF:0000015]
Other statements:
- RMD1 (located in cytoplasm) [high throughput direct assay: PMID 14562095]
- RMD1 (located in fungal-type vacuole membrane) [high throughput direct assay: PMID 26928762]